Pathway: tetrahydrobiopterin biosynthesis
Organism: Rattus norvegicus (Rat)

Class: Cofactor biosynthesis

Sub-pathway: tetrahydrobiopterin from 7,8-dihydroneopterin triphosphate
Step 1 of 3: 6-pyruvoyl tetrahydrobiopterin synthase, gene Pts, UniProt P27213, EC 4.2.3.12
  7,8-dihydroneopterin 3'-triphosphate => 6-pyruvoyl-5,6,7,8-tetrahydropterin + triphosphate + H(+) [RHEA:22048] PMID:1939130
  Cofactors: Zn(2+)
  Function: Involved in the biosynthesis of tetrahydrobiopterin, an essential cofactor of aromatic amino acid hydroxylases. Catalyzes the transformation of 7,8-dihydroneopterin triphosphate into 6-pyruvoyl tetrahydropterin.
